# BABU_PPV-INFECTED-PROTOPLAST_UP

Organism: Arabidopsis thaliana
Source: PlantGSEA

Induced in PPV-infected Arabidopsis protoplasts at one time point and not repressed at other time points (Table S3 PubmedID:18613973)

Background Virus infection induces the activation and suppression of global gene expression in the host. Profiling gene expression changes in the host may provide insights into the molecular mechanisms that underlie host physiological and phenotypic responses to virus infection. In this study, the Arabidopsis Affymetrix atH1 array was used to assess global gene expression changes in Arabidopsis thaliana plants infected with Plum pox virus (PPV). To identify early genes in response to PPV infection, an Arabidopsis synchronized single-cell transformation system was developed. Arabidopsis protoplasts were transfected with a PPV infectious clone and global gene expression changes in the transfected protoplasts were profiled. Results Microarray analysis of PPV-infected Arabidopsis leaf tissues identified 2013 and 1457 genes that were significantly (Q ¡Ü 0.05) up- (¡Ý 2.5 fold) and downregulated (¡Ü -2.5 fold), respectively. Genes associated with soluble sugar, starch and amino acid, intracellular membrane/membrane-bound organelles, chloroplast, and protein fate were upregulated, while genes related to development/storage proteins, protein synthesis and translation, and cell wall-associated components were downregulated. These gene expression changes were associated with PPV infection and symptom development. Further transcriptional profiling of protoplasts transfected with a PPV infectious clone revealed the upregulation of defence and cellular signalling genes as early as 6 hours post transfection. A cross sequence comparison analysis of genes differentially regulated by PPV-infected Arabidopsis leaves against uniEST sequences derived from PPV-infected leaves of Prunus persica, a natural host of PPV, identified orthologs related to defence, metabolism and protein synthesis. The cross comparison of genes differentially regulated by PPV infection and by the infections of other positive sense RNA viruses revealed a common set of 416 genes. These identified genes, particularly the early responsive genes, may be critical in virus infection. Conclusion Gene expression changes in PPV-infected Arabidopsis are the molecular basis of stress and defence-like responses, PPV pathogenesis and symptom development. The differentially regulated genes, particularly the early responsive genes, and a common set of genes regulated by infections of PPV and other positive sense RNA viruses identified in this study are candiDates suiTable for further functional characterization to shed lights on molecular virus-host interactions

Genes (94):
AT5G12400 CSLA01 AT5G65360 AT1G21540 AT4G34320 PHT1;8 AT4G15070 AT1G62110 AT5G51800 AT1G70720 AT1G78750 AT1G49900 AT4G30650 CYCB3;1 AT1G21070 AT5G45460 HSFA2 ATSTE14B AT1G15790 BASL AT3G63510 AT2G20625 AT1G61240 AT2G30810 AT5G61550
AT3G46860 FTSH6 BBX13 EMB2766 AT1G50270 AT4G19470 AT1G13230 AT3G14200 AT3G28780 AT4G37900 SQP2 AT2G10020 MNP AT3G43400 AT2G13500 AT4G04260 AT3G53370 APK4 AT1G70110 scpl31 CYP705A9 CYP77A6 SETH1 AT5G35570 LON4
EMB2656 AT3G25280 AT2G24390 AT3G21470 AT1G07795 AT3G62180 AT1G77910 ATSDI1 AT1G55430 SEP1 AT1G17330 AT5G45200 AT1G24735 AT5G14610 AT5G66970 GA2OX7 AT3G44450 AT3G54250 AT2G32470 MKK10 PS2 WRKY17 AT5G48690 AT1G49490 MYB56
AT4G00070 AT1G14430 GH9B12 AT3G09750 AT4G29770 AT3G26700 MYB111 OPT8 CYP94B2 AT3G09080 AT5G40030 AT4G33180 AT4G28085 AT3G18960 AT3G01730 AT2G37580 AT1G31540 IAMT1 ZCF37

Authors: Liming Lai and Xijin Ge
Collection: Literature
